Metoprolol
Homo sapiens, Comparative Toxicogenomics Database, MeSH D008790

Metoprolol results in decreased expression of mRNA:
- MMP2, MMP9, PTGS2, VEGFA (PMID 20424515)
- ECE1 (PMID 9607404)

Metoprolol results in decreased expression of protein:
- MMP2, MMP9, PTGS2, VEGFA (PMID 20424515)
- REN (PMID 2454358)

Metoprolol results in increased expression of mRNA:
- IL1A, PTGS2 (PMID 17467819)
- COL3A1 (PMID 30809271)

Metoprolol results in decreased activity of protein:
- ADRB1 (PMID 1389726)
- KCNH2 (PMID 16314852)

Metoprolol results in increased cleavage of protein:
- CASP3, CASP9 (PMID 19106745)

Metoprolol results in decreased secretion of protein:
- MMP2, MMP9 (PMID 20424515)

Metoprolol binds to protein:
- ADRB1 (PMID 10372227)

Metoprolol results in increased secretion of protein:
- IL1A (PMID 17467819)

Metoprolol results in increased activity of protein:
- RYR2 (PMID 12743001)

Interactions in context:
- ACE gene polymorphism affects the susceptibility to Metoprolol (PMID 20819590)
- [ADRB1 gene polymorphism co-treated with ADRA2C gene polymorphism] affects the susceptibility to Metoprolol (PMID 17496726)
- ADRB1 gene affects the susceptibility to Metoprolol (PMID 21311897)
- ADRB1 gene polymorphism affects the susceptibility to [Dobutamine co-treated with Metoprolol] (PMID 20821015)
- ADRB1 gene polymorphism affects the susceptibility to Metoprolol (PMID 12844134, 15864115, 19094446)
- ADRB1 protein polymorphism affects the susceptibility to Metoprolol (PMID 22192668)
- Metoprolol binds to and results in decreased activity of ADRB1 protein (PMID 11562432, 14730417, 17200720)
- [Metoprolol binds to and results in decreased activity of ADRB1 protein] which results in decreased abundance of Cyclic AMP (PMID 14730417)
- Metoprolol inhibits the reaction [[CGP 12177 binds to ADRB1 protein] which results in increased abundance of Cyclic AMP] (PMID 15060759)
- Metoprolol inhibits the reaction [cyanopindolol binds to ADRB1 protein] (PMID 14730417)
- ADRB2 gene polymorphism affects the susceptibility to Metoprolol (PMID 17671401)
- [Metoprolol binds to ADRB2 protein] which results in decreased abundance of Cyclic AMP (PMID 17925438)
- Metoprolol binds to and results in decreased activity of ADRB2 protein (PMID 14730417)
- [Metoprolol binds to and results in decreased activity of ADRB2 protein] which results in decreased abundance of Cyclic AMP (PMID 14730417)
- Metoprolol inhibits the reaction [cyanopindolol binds to ADRB2 protein] (PMID 14730417)
- Metoprolol inhibits the reaction [cyanopindolol binds to ADRB3 protein] (PMID 14730417)
- Metoprolol inhibits the reaction [[Carvedilol co-treated with ARRB1 protein] results in increased expression of MIR190A mRNA] (PMID 24334028)
- CYP2D6 gene affects the susceptibility to Metoprolol (PMID 18648788, 18784654)
- CYP2D6 gene polymorphism affects the reaction [Amiodarone results in increased abundance of Metoprolol] (PMID 15541258)
- CYP2D6 gene polymorphism affects the susceptibility to Metoprolol (PMID 12172215, 19094446)
- CYP2D6 protein affects the metabolism of Metoprolol (PMID 15286053, 15327588)
- CYP2D6 protein polymorphism affects the metabolism of Metoprolol (PMID 11823760)
- CYP2D6 protein results in increased metabolism of Metoprolol (PMID 10848718, 12464242, 18979093)
- Hydroxychloroquine inhibits the reaction [CYP2D6 protein results in increased metabolism of Metoprolol] (PMID 10848718)
- [Paroxetine results in decreased activity of CYP2D6 protein] which results in decreased degradation of Metoprolol (PMID 10470702)
- [Paroxetine results in decreased activity of CYP2D6 protein] which results in increased susceptibility to Metoprolol (PMID 10470702)
- [Terbinafine results in decreased activity of CYP2D6 protein] inhibits the reaction [CYP2D6 protein results in increased metabolism of Metoprolol] (PMID 24894748)
- YM 758 inhibits the reaction [CYP2D6 protein results in increased metabolism of Metoprolol] (PMID 19230594)
- CYP3A4 protein results in increased hydroxylation of Metoprolol (PMID 30087611)
- Ketoconazole inhibits the reaction [CYP3A4 protein results in increased hydroxylation of Metoprolol] (PMID 30087611)
- Metoprolol promotes the reaction [FKBP1B protein binds to RYR2 protein] (PMID 12743001)
- GRK4 gene SNP affects the susceptibility to Metoprolol (PMID 19119263)
- Metoprolol results in decreased activity of [KCNH2 protein binds to KCNH2 protein] (PMID 15679475)
- Metoprolol inhibits the reaction [SLC22A1 protein results in increased uptake of 1-Methyl-4-phenylpyridinium] (PMID 21641380)
- Metoprolol inhibits the reaction [SLC22A2 protein results in increased uptake of Metformin] (PMID 19740083)

Effects on cell and tissue processes:
- Metoprolol results in increased apoptotic process, in Pancreatic Ducts, Cell Line, Tumor (PMID 19106745)
- Metoprolol promotes the reaction [1-Methyl-4-phenylpyridinium results in increased cell death], in Nervous System, Cell Line, Tumor (PMID 20345925)
- Metoprolol inhibits the reaction [Doxorubicin results in increased positive regulation of reactive oxygen species biosynthetic process], in Human Umbilical Vein Endothelial Cells (PMID 31066085)
- Metoprolol affects regulation of blood pressure, in Cardiovascular System (PMID 9633801)
- [Metoprolol co-treated with Nifedipine] results in decreased regulation of blood pressure, in Blood Vessels (PMID 8535541)
- Metoprolol inhibits the reaction [sibutramine results in increased regulation of blood pressure], in Cardiovascular System (PMID 12417543)
- Metoprolol promotes the reaction [Nifedipine results in decreased regulation of blood pressure], in Cardiovascular System (PMID 2864857)
- Metoprolol results in decreased regulation of blood pressure, in Cardiovascular System (PMID 1071676, 1611965, 1634645)
- Metoprolol results in decreased regulation of blood pressure, in Blood Vessels (PMID 6125096, 7104149, 7104913)
- [Nicardipine co-treated with Metoprolol] results in decreased regulation of blood pressure, in Cardiovascular System (PMID 4076202)
- Nifedipine promotes the reaction [Metoprolol results in decreased regulation of blood pressure], in Cardiovascular System (PMID 2864857)
- Metoprolol affects regulation of heart rate, in Heart (PMID 2296878, 24894748)
- [Metoprolol co-treated with Dobutamine] results in increased regulation of heart rate, in Heart (PMID 12748215)
- Metoprolol inhibits the reaction [sibutramine results in increased regulation of heart rate], in Heart (PMID 12417543)
- Metoprolol results in decreased regulation of heart rate, in Heart (PMID 1071676, 1611965, 235398)
- Metoprolol results in decreased regulation of heart rate, in Cardiovascular System (PMID 16513674, 9633801)
- Metoprolol results in decreased regulation of heart rate, in Blood Vessels (PMID 7318347)
- [Nicardipine co-treated with Metoprolol] results in decreased regulation of heart rate, in Heart (PMID 4076202)
- [Rifampin results in increased xenobiotic catabolic process] which results in increased hydroxylation of Metoprolol, in Hepatocytes, Cell Line, Tumor (PMID 27917125)
- [Rifampin results in increased xenobiotic catabolic process] which results in increased hydroxylation of Metoprolol, in Hepatocytes, Cells, Cultured (PMID 27917125)
